EC 3.5.2.6: beta-lactamase (BRENDA) (part 22 of 44)
Reaction: A beta-lactam + H2O = a substituted beta-amino acid

KM (continued):
- 0.052 mM for cefuroxime; Acinetobacter pittii [Beceiro 2004]
- 0.052 mM for Imipenem (pH not specified in the publication, 30°C, recombinant enzyme); Pseudomonas otitidis [Borgianni 2015]
- 0.053 mM for ampicillin; Acinetobacter pittii [Beceiro 2004]
- 0.053 mM for cefoxitin (mutant D120S, pH 7.0, 25°C); Stenotrophomonas maltophilia [Garrity 2004]
- 0.053 mM for cephaloridine (N116H/N220G/K224Q mutant, 30°C, pH 6.5); Aeromonas hydrophila [Bebrone 2008]
- 0.053 mM for nitrocefin (lactamase 1Fe-L1, 0.9 Co(2+), 0.20 Zn(2+)); Stenotrophomonas maltophilia [Hu 2008c]
- 0.053 mM for piperacillin (pH not specified in the publication, 30°C, recombinant enzyme); Pseudomonas otitidis [Borgianni 2015]
- 0.054 mM for cefazolin (30°C, pH 7.0, plasmid-encoded, pBC3e, beta-lactamase CMY-1); Escherichia coli [Bauvois 2005]
- 0.054 mM for cefoxitin; Bacteroides fragilis [Toney 1997]
- 0.054 mM for meropenem (pH 7.2, 25°C, recombinant enzyme); Escherichia coli [Makena 2015]
- 0.05414 mM for amoxicillin (pH 7.5, 25°C, recombinant His-tagged mutant E162A); Klebsiella pneumoniae [Kumar 2018]
- 0.055 mM for ampicillin (wild-type enzyme, pH 7.0, 25°C); Stenotrophomonas maltophilia [Garrity 2004]
- 0.055 mM for aztreonam (wild-type enzyme); Providencia stuartii [Caporale 2004]
- 0.055 mM for benzylpenicillin (wild-type, 25°C, pH 7, in presence of 1.1 mM sodium bicarbonate); plasmid pGEM-T-easy [Baurin 2009]
- 0.055 mM for cefotiam; Serratia fonticola [Peduzzi 1997]
- 0.055 mM for cefoxitin (mutant D120C, pH 7.0, 25°C); Stenotrophomonas maltophilia [Garrity 2004]
- 0.055 mM for nitrocefin; Bacillus cereus [Thornewell 1992]
- 0.0554 mM for cephalothin (mutant enzyme K232N); Burkholderia pseudomallei [Keith 2005]
- 0.0557 mM for piperacillin (pH 7.5, 25°C, recombinant His-tagged mutant E162A); Klebsiella pneumoniae [Kumar 2018]
- 0.0559 mM for penicillin G (beta-lactamase C); Staphylococcus aureus [Zygmunt 1992]
- 0.056 mM for ampicillin (pH and temperature not specified in the publication, mutant enzyme N170G); plasmid pBG66 [Brown 2009]
- 0.056 mM for cefuroxime; Pseudomonas aeruginosa [Juan 2008]
- 0.056 mM for cefuroxime (VIM-13); Pseudomonas aeruginosa [Juan 2008]
- 0.056 mM for cefuroxime (enzyme 2, BRO-2); Moraxella catarrhalis [Eliasson 1992]
- 0.056 mM for cephalothin; Laribacter hongkongensis [Lau 2005]
- 0.056 mM for Imipenem (pH 7.2, 25°C, recombinant enzyme); Escherichia coli [Makena 2015]
- 0.0563 mM for penicillin G (mutant enzyme D170N); Burkholderia pseudomallei [Keith 2005]
- 0.0568 mM for penicillin G (mutant M182T/T195S/A224V, 25°C, pH not specified in the publication); Escherichia coli [Mathieu 2010]
- 0.057 mM for cefotaxime (D66Y mutant, pH 7.4, room temperature); Escherichia coli [Leonard 2008]
- 0.057 mM for cephalothin (pH 7.5, 25°C, recombinant His-tagged mutant E162A); Klebsiella pneumoniae [Kumar 2018]
- 0.057 mM for Imipenem (wild-type enzyme, pH 7.0, 25°C); Stenotrophomonas maltophilia [Garrity 2004]
- 0.057 mM for meropenem (pH 7.2, 25°C, recombinant enzyme); Klebsiella pneumoniae [Makena 2015]
- 0.057 mM for nitrocefin (in 100 mM MES (pH 6.4)); Mycobacterium tuberculosis [Hugonnet 2007]
- 0.057 mM for penicillin G (pH 7.0, 30°C, wild-type enzyme); Pseudomonas aeruginosa [Lim 2001]
- 0.057 mM for ticarcillin (25°C, pH 7.0); Pseudomonas aeruginosa [Castanheira 2004]
- 0.0574 mM for cefoperazone (pH 7.5, 25°C, recombinant His-tagged wild-type enzyme); Klebsiella pneumoniae [Kumar 2018]
- 0.058 mM for cefaclor (lactamase Cu-L1, 25°C, pH 7.0); Escherichia coli [Hu 2009a]
- 0.058 mM for ceftazidime; Pseudomonas putida, Klebsiella pneumoniae [Koh 2008, Mendonca 2008]
- 0.058 mM for meropenem (pH 7.2, 25°C, recombinant enzyme); Escherichia coli [Makena 2015]
- 0.058 mM for nitrocefin; Pseudomonas aeruginosa [Samuelsen 2008b]
- 0.058 mM for piperacillin (pH 7.5, 25°C, recombinant His-tagged wild-type enzyme); Klebsiella pneumoniae [Kumar 2018]
- 0.059 mM for 3-[2-(2-aminothiazol-4-yl)2-(Z)-methoxyiminoacetylglycyl]oxybenzoic acid (pH 7.5, 25°C, strain P99); Enterobacter cloacae [Kumar 2004]
- 0.059 mM for ceftazidime (wild-type enzyme); Providencia stuartii [Caporale 2004]
- 0.059 mM for cephalothin (D66W mutant, pH 7.4, room temperature); Escherichia coli [Leonard 2008]
- 0.059 mM for piperacillin (in 100 mM MES (pH 6.4)); Mycobacterium tuberculosis [Hugonnet 2007]
- 0.06 mM for (6R,7R)-3-[(acetyloxy)methyl]-7-[hydroxy(phenylacetyl)amino]-8-oxo-5-thia-1-azabicyclo[4.2.0]oct-2-ene-2-carboxylate (pH and temperature not specified in the publication); Escherichia coli [Ganta 2009]
- 0.06 mM for 3-([[(2R)-3-(benzylamino)-2-methyl-3-oxopropanoyl]oxy]methyl)benzoic acid (pH 7.5, 25°C); Enterobacter cloacae [Adediran 2010]
- 0.06 mM for ampicillin (30°C, pH 7.0); Morganella morganii subsp. morganii [Power 2006]
- 0.06 mM for ampicillin (mutant enzyme W154A, 25°C, pH 7, in presence of 1.1 mM sodium bicarbonate); plasmid pGEM-T-easy [Baurin 2009]
- 0.06 mM for ampicillin (pH 7.5, 37°C); [Haemophilus] ducreyi [Lawung 2001]
- 0.06 mM for azlocillin; Stenotrophomonas maltophilia [Crowder 1998]
- 0.06 mM for benzylpenicillin; Bacillus cereus [Klemes 1979, Thatcher 1975b]
- 0.06 mM for benzylpenicillin (beta-lactamases CTX-M-26); Klebsiella pneumoniae [Munday 2004]
- 0.06 mM for benzylpenicillin (mutant enzyme W154A, 25°C, pH 7, in presence of 50 mM sodium bicarbonate); plasmid pGEM-T-easy [Baurin 2009]
- 0.06 mM for cefalothin; Klebsiella pneumoniae [Chen 2009]
- 0.06 mM for cephaloridine (mutant enzyme W154A, 25°C, pH 7, in presence of 50 mM sodium bicarbonate); plasmid pGEM-T-easy [Baurin 2009]
- 0.06 mM for Imipenem (30°C, pH 7.0); Burkholderia cenocepacia [Poirel 2009]
- 0.06 mM for meropenem (mutant D120C, pH 7.0, 25°C); Stenotrophomonas maltophilia [Garrity 2004]
- 0.06 mM for nitrocefin (mutant enzyme W154G, 25°C, pH 7, in presence of 50 mM sodium bicarbonate); plasmid pGEM-T-easy [Baurin 2009]
- 0.06 mM for Oxacillin (mutant enzyme W154A, 25°C, pH 7, in presence of 1.1 mM sodium bicarbonate); plasmid pGEM-T-easy [Baurin 2009]
- 0.06 mM for ticarcillin (30°C, pH 7.0); Burkholderia cenocepacia [Poirel 2009]
- 0.061 mM for Imipenem (lactamase ZnNi-L1, 25°C, pH 7.0); Escherichia coli [Hu 2009a]
- 0.062 mM for benzylpenicillin (pH 7.0, 22°C, wild-type enzyme); plasmid pQE32Chl17 [De Wals 2009]
- 0.062 mM for cephalothin (30°C, pH 7.0); Escherichia coli [Wang 2008]
- 0.062 mM for Imipenem (pH 7.2, 25°C, recombinant enzyme); Escherichia coli [Makena 2015]
- 0.063 mM for ampicillin; Mycobacterium tuberculosis [Wang 2006]
- 0.063 mM for ampicillin (at 30°C); Mycobacterium tuberculosis [Wang 2006]
- 0.063 mM for benzylpenicillin; Streptomyces cacaoi [Ogawara 1981]
- 0.063 mM for cefotaxime (pH not specified in the publication, 30°C, recombinant enzyme); Pseudomonas otitidis [Borgianni 2015]
- 0.063 mM for cefoxitin (pH 7.2, 25°C, recombinant enzyme); Escherichia coli [Makena 2015]
- 0.063 mM for Imipenem (wild type enzyme, at pH 9.0); Aeromonas hydrophila [Horsfall 2007]
- 0.063 mM for mecillinam (enzyme 2, BRO-2); Moraxella catarrhalis [Eliasson 1992]
- 0.064 mM for ampicillin (pH and temperature not specified in the publication); Acinetobacter sp. [Drawz 2010]
- 0.064 mM for ampicillin (pH and temperature not specified in the publication, OXA-1 beta-lactamase); plasmid RGN238 [Drawz 2010]
- 0.064 mM for doripenem (pH 7.2, 25°C, recombinant enzyme); Escherichia coli [Makena 2015]
- 0.065 mM for ampicillin; Aeromonas sobria, Escherichia coli [Yang 1996, Alba 2005]
- 0.065 mM for benzylpenicillin; Bacillus cereus [Thornewell 1992]
- 0.065 mM for benzylpenicillin (30°C, pH 7.0); Yersinia ruckeri [Mammeri 2006]
- 0.065 mM for carbenicillin; Streptomyces cacaoi [Ogawara 1981]
- 0.065 mM for cephaloridine (mutant enzyme W154G, 25°C, pH 7, in presence of 50 mM sodium bicarbonate); plasmid pGEM-T-easy [Baurin 2009]
- 0.065 mM for Imipenem (mutant D120C, pH 7.0, 25°C); Stenotrophomonas maltophilia [Garrity 2004]
- 0.065 mM for nitrocefin (mutant enzyme S164R); Providencia stuartii [Caporale 2004]
- 0.066 mM for azlocillin; Pseudomonas aeruginosa [Samuelsen 2008b]
- 0.066 mM for biapenem (pH 7.0, 25°C); Pseudomonas aeruginosa [Lassaux 2011]
- 0.066 mM for nitrocefin; Elizabethkingia meningoseptica [Rossolini 1998]
- 0.068 mM for carbenicillin (pH 7.0, 30°C, wild-type enzyme); Pseudomonas aeruginosa [Lim 2001]
- 0.068 mM for cefazolin (TEM-149 wild-type, pH 7.0, 25°C); Klebsiella aerogenes [Perilli 2008]
- 0.068 mM for cefoxitin; Pseudomonas aeruginosa [Samuelsen 2008b]
- 0.068 mM for cefuroxime (enzyme 1, BRO-1); Moraxella catarrhalis [Eliasson 1992]
- 0.068 mM for cefuroxime (pH 7.2, 37°C, recombinant enzyme); Aliivibrio salmonicida [Kristiansen 2015]
- 0.068 mM for nitrocefin (mutant D120N, pH 7.0, 25°C); Stenotrophomonas maltophilia [Garrity 2004]
- 0.069 mM for cefoxitin (pH 7.2, 25°C); Achromobacter sp. sallbros1 [El Salabi 2012]
- 0.069 mM for nitrocefin (mutant D120C, pH 7.0, 25°C); Stenotrophomonas maltophilia [Garrity 2004]
- 0.069 mM for Penicillin V (in 100 mM MES (pH 6.4)); Mycobacterium tuberculosis [Hugonnet 2007]
- 0.069 mM for piperacillin (25°C, pH 7.0); Pseudomonas aeruginosa [Castanheira 2004]
- 0.0697 mM for amoxicillin (pH 7.5, 25°C, recombinant His-tagged wild-type enzyme); Klebsiella pneumoniae [Kumar 2018]
- 0.07 mM for benzylpenicillin; Streptomyces sp. [Johnson 1975]
- 0.07 mM for benzylpenicillin (mutant enzyme W154H, 25°C, pH 7, in presence of 50 mM sodium bicarbonate); plasmid pGEM-T-easy [Baurin 2009]
- 0.07 mM for cefotaxime (D66A mutant, pH 7.4, room temperature); Escherichia coli [Leonard 2008]
- 0.07 mM for cephaloridine (mutant enzyme K104E); Providencia stuartii [Caporale 2004]
- 0.07 mM for cephalothin (30°C, pH 7.0); Shewanella algae [Heritier 2004]
- 0.07 mM for meropenem (mutant D120N, pH 7.0, 25°C); Stenotrophomonas maltophilia [Garrity 2004]
- 0.07 mM for piperacillin; Escherichia coli [Vakulenko 1999]
- 0.071 mM for benzyl [[(2S)-2-hydroxy-3-phenylpropanoyl]oxy]carbamate (pH not specified in the publication, temperature not specified in the publication); Enterobacter cloacae [Pelto 2010]
- 0.071 mM for cephalothin; Proteus penneri, Pseudomonas aeruginosa [Grace 1986, Murata 1981]
- 0.071 mM for moxalactam; Citrobacter freundii [Sekiguchi 2008]
- 0.0716 mM for piperacillin (pH 7.5, 25°C, recombinant His-tagged mutant E164A); Klebsiella pneumoniae [Kumar 2018]
- 0.0719 mM for ampicillin (wild-type enzyme); Burkholderia pseudomallei [Keith 2005]
- 0.072 mM for cephaloridine; Citrobacter freundii [Tajima 1980]
- 0.072 mM for meropenem; Pseudomonas aeruginosa [Juan 2008]
- 0.072 mM for meropenem (VIM-1); Pseudomonas aeruginosa [Juan 2008]
- 0.072 mM for nitrocefin; Pseudomonas putida [Docquier 2003]
- 0.072 mM for nitrocefin (H121C with 0.98 equiv of Zn(2+)); Stenotrophomonas maltophilia [Hu 2008c]
- 0.072 mM for penicillin G (mutant E166C, pH 7.0, 22°C); Bacillus licheniformis [Wong 2011]
- 0.072 mM for piperacillin (pH 7.2, 25°C); Achromobacter sp. sallbros1 [El Salabi 2012]
- 0.073 mM for ertapenem (pH 7.2, 37°C, recombinant enzyme); Aliivibrio salmonicida [Kristiansen 2015]
- 0.074 mM for ampicillin (pH 7.0, 30°C, mutant R234K); Pseudomonas aeruginosa [Lim 2001]
- 0.074 mM for benzylpenicillin (beta-lactamases CTX-M-25); Escherichia coli [Munday 2004]
- 0.0746 mM for benzylpenicillin; Escherichia coli [Ben-Mahrez 1999]
- 0.075 mM for 7-(thienyl-2-acetamido)-3-[2-(4-N,N-dimethylaminophenylazo)pyridinium-methyl]-3-cephem-4-carboxylic acid; Escherichia coli [Lin 1998]
- 0.075 mM for biapenem; Stenotrophomonas maltophilia [Crowder 1998]
- 0.075 mM for meropenem (pH 7.2, 25°C); Achromobacter sp. sallbros1 [El Salabi 2012]
- 0.075 mM for moxalactam; Pseudomonas aeruginosa [Samuelsen 2008b]
- 0.075 mM for penicillin G; Stenotrophomonas maltophilia [Crowder 1998]
- 0.076 mM for ampicillin (at 30°C); Fusobacterium nucleatum [Voha 2006]
- 0.076 mM for cefepime; Enterobacter cloacae [Gacar 2005]
- 0.076 mM for cephalothin; Pseudomonas aeruginosa [Juan 2008]
- 0.076 mM for cephalothin (VIM-13); Pseudomonas aeruginosa [Juan 2008]
- 0.077 mM for cefoxitin (at 25°C in 50 mM sodium phosphate (pH 7.0)); Serratia fonticola [Fonseca 2007]
- 0.077 mM for cephaloridine (37°C, pH 7.0); Acinetobacter baumannii [Brown 2005]
- 0.077 mM for piperacillin (pH 7.4, 22°C, wild-type enzyme SHV-1); synthetic construct [Drawz 2009]
- 0.078 mM for Imipenem (pH 7.2, 25°C, recombinant enzyme); Klebsiella pneumoniae [Makena 2015]
- 0.079 mM for ampicillin; Proteus penneri [Grace 1986]
- 0.079 mM for cefoxitin (pH 7.2, 37°C, recombinant enzyme); Aliivibrio salmonicida [Kristiansen 2015]
- 0.079 mM for ceftazidime (pH 7.2, 25°C, recombinant enzyme); Escherichia coli [Makena 2015]
- 0.0792 mM for Imipenem (pH 7.0, 25°C); Serratia fonticola [Fonseca 2011]
- 0.0795 mM for cephapirin (beta-lactamase B); Staphylococcus aureus [Zygmunt 1992]
- 0.08 mM for benzylpenicillin (wild-type enzyme); Serratia marcescens [Yamaguchi 2005]
- 0.08 mM for cefaclor (mutant D120S, pH 7.0, 25°C); Stenotrophomonas maltophilia [Garrity 2004]
- 0.08 mM for cefalothin (30°C, pH 7.0); Shewanella frigidimarina [Poirel 2005b]
- 0.08 mM for cefazolin (pH 7.0, 30°C); Aeromonas enteropelogenes [De Luca 2010]
- 0.08 mM for cefotaxime; Serratia fonticola [Peduzzi 1997]
- 0.08 mM for cefotetan; Enterobacter cloacae [Mariotte-Boyer 1996]
- 0.08 mM for ceftazidime (mutant enzyme P51L); Providencia stuartii [Caporale 2004]
- 0.08 mM for cefuroxime (30°C, pH 7.0); Burkholderia cenocepacia [Poirel 2009]
- 0.08 mM for cephaloridine (pH and temperature not specified in the publication); Acinetobacter sp. [Drawz 2010]
- 0.08 mM for cephaloridine (pH and temperature not specified in the publication, OXA-1 beta-lactamase); plasmid RGN238 [Drawz 2010]
- 0.08 mM for Imipenem (30°C, pH 7.5); Janthinobacterium lividum [Docquier 2004]
- 0.081 mM for biapenem (mutant D120S, pH 7.0, 25°C); Stenotrophomonas maltophilia [Garrity 2004]
- 0.081 mM for cefoxitin; Citrobacter freundii [Sekiguchi 2008]
- 0.082 mM for Imipenem (at 25°C in 50 mM sodium phosphate (pH 7.0)); Serratia fonticola [Fonseca 2007]
- 0.082 mM for Imipenem (pH 7.2, 25°C, recombinant enzyme); Escherichia coli [Makena 2015]
- 0.083 mM for cefazolin; Morganella morganii [Toda 1981]
- 0.083 mM for cephalothin (pH 7.4, 22°C, wild-type enzyme SHV-1); synthetic construct [Drawz 2009]
- 0.083 mM for doripenem (pH 7.2, 25°C, recombinant enzyme); Escherichia coli [Makena 2015]
- 0.083 mM for Imipenem (wild type enzyme, at pH 8.0); Aeromonas hydrophila [Horsfall 2007]
- 0.084 mM for carbenicillin; Pseudomonas aeruginosa [Samuelsen 2008b]
- 0.084 mM for cephaloridine; Morganella morganii [Fujii-Kuriyama 1977]
- 0.085 mM for cefpirome (pH 7.0, 30°C); Aeromonas enteropelogenes [De Luca 2010]
- 0.085 mM for cefuroxime (wild-type, pH 7.0, 22°C); Bacillus licheniformis [Wong 2011]
- 0.086 mM for cefotaxime (pH and temperature not specified in the publication); Pseudomonas luteola [Doublet 2010]
- 0.086 mM for ceftazidime (pH 7.0, 30°C); Klebsiella pneumoniae [Lee 2011]
- 0.086 mM for ceftazidime (pH 7.2, 25°C, recombinant enzyme); Escherichia coli [Makena 2015]
- 0.086 mM for nitrocefin (pH 7.5, 25°C); Escherichia coli [Perumal 2008]
- 0.087 mM for 2,2-dimethyl-6beta-({[5-methyl-3-(2-chlorophenyl)isoxazol-4-yl]carbonyl}amino)penam-3alpha-carboxylic acid; Streptomyces cacaoi [Ogawara 1981]
- 0.088 mM for ceftazidime; Escherichia coli [Alba 2005]
- 0.088 mM for cephaloridine; Laribacter hongkongensis [Lau 2005]
- 0.089 mM for cefotaxime (at 25°C in 50 mM sodium phosphate (pH 7.0)); Serratia fonticola [Fonseca 2007]
- 0.09 mM for amoxicillin; Enterobacter cloacae [Mariotte-Boyer 1996]
- 0.09 mM for ampicillin; Morganella morganii [Fujii-Kuriyama 1977]
- 0.09 mM for benzylpenicillin (pH 7.5, 30°C); Pseudomonas aeruginosa [Borgianni 2011]
- 0.09 mM for cefotaxime (30°C, pH 7.0); Morganella morganii subsp. morganii [Power 2006]
- 0.09 mM for ceftazidime; Enterobacter cloacae [Mariotte-Boyer 1996]
- 0.091 mM for cefaclor (lactamase ZnNi-L1, 25°C, pH 7.0); Escherichia coli [Hu 2009a]
- 0.091 mM for moxalactam (pH 7.0, 25°C); Serratia fonticola [Fonseca 2011]
- 0.092 mM for Imipenem; Enterobacter cloacae [Mariotte-Boyer 1996]
- 0.093 mM for cefoxitin; Enterobacter cloacae [Mariotte-Boyer 1996]
- 0.093 mM for cephaloridine (30°C, pH 7.0, plasmid-encoded, pBC2e, beta-lactamase MIR-1); Escherichia coli [Bauvois 2005]
- 0.093 mM for cephaloridine (30°C, pH 7.0, plasmid-encoded, pBC4e, beta-lactamase CMY-2); Escherichia coli [Bauvois 2005]
- 0.094 mM for Imipenem; Klebsiella pneumoniae [Kontou 2007]
- 0.094 mM for Imipenem (mutant D120S, pH 7.0, 25°C); Stenotrophomonas maltophilia [Garrity 2004]
- 0.095 mM for cefazolin (pH 7.0, 22°C, mutant enzyme G240H); plasmid pQE32Chl17 [De Wals 2009]
- 0.095 mM for cefepime (30°C, pH 7.0); Morganella morganii subsp. morganii [Power 2006]
- 0.095 mM for cefotaxime; Escherichia coli [Alba 2005]
- 0.095 mM for Oxacillin (pH 7.0, 30°C); Klebsiella pneumoniae [Docquier 2009]
- 0.096 mM for cefaloridine; Escherichia coli [Lin 1998]

References:
[Grace 1986] Grace, M.E.; Gregory, F.M.; Hung, P.P.; Fu, K.P. Purification and properties of a beta-lactamase from Proteus penneri (1986), J. Antibiot., 7, 938-942.
[Toda 1981] Toda, M.; Inoue, M.; Mitsuhashi, S. Properties of cephalosporinase from Proteus morganii (1981), J. Antibiot., 11, 1469-1475.
[Murata 1981] Murata, T.; Minami, S.; Yasuda, K.; Iyobe, S.; Inoue, M.; Mitsuhashi, S. Purification and properties of cephalosporinase from Pseudomonas aeruginosa (1981), J. Antibiot., 9, 1164-1170.
[Tajima 1980] Tajima, M.; Takenouchi, Y.; Sugawara, S.; Inoue, M.; Mitsuhashi, S. Purification and properties of chromosomally mediated beta-lactamase from Citrobacter freundii GN7391 (1980), J. Gen. Microbiol., 121, 449-456.
[Ogawara 1981] Ogawara, H.; Mantoku, A.; Shimada, S. beta-Lactamase from Streptomyces cacaoi. Purification and properties (1981), J. Biol. Chem., 256, 2649-2655.
[Klemes 1979] Klemes, Y.; Citri, N. Preparation and properties of an immobilized derivative of penicillinase (1979), Biotechnol. Bioeng., 21, 897-905.
[Fujii-Kuriyama 1977] Fujii-Kuriyama, Y.; Yamamoto, M.; Sugawara, S. Purification and properties of beta-lactamase from Proteus morganii (1977), J. Bacteriol., 131, 726-734.
[Johnson 1975] Johnson, K.; Duez, C.; Frere, J.M.; Ghuysen, J.M. beta-Lactamases (Actinomycetes species) (1975), Methods Enzymol., 43, 687-698.
[Thatcher 1975b] Thatcher, D.R. beta-Lactamase (Bacillus cereus) (1975), Methods Enzymol., 43, 640-652.
[Ben-Mahrez 1999] Ben-Mahrez, K.; Limam, F.; Bellaaj, A.; Rejiba, S.; Ben-Hamouda, T.; Alfeddy, N.; Belhadj, C.; Belhadj, O. Purification and biochemical properties of beta-lactamase from Escherichia coli (1999), J. Toxicol. Toxin Rev., 18, 221-228.
[Vakulenko 1999] Vakulenko, S.B.; Taibi-Tronche, P.; Toth, M.; Massova, I.; Lerner, S.A.; Mobashery, S. Effects on substrate profile by mutational substitutions at position 164 and 179 of the class A TEMpUC19beta-lactamase from Escherichia coli (1999), J. Biol. Chem., 274, 23052-23060.
[Lin 1998] Lin, S.; Thomas, M.; Shlaes, D.M.; Rudin, S.D.; Knox, J.R.; Anderson, V.; Bonomo, R.A. Kinetic analysis of an inhibitor-resistant variant of the OHIO-1 beta-lactamase, an SHV-family class A enzyme (1998), Biochem. J., 333, 395-400.
[Rossolini 1998] Rossolini, G.M.; Franceschini, N.; Riccio, M.L.; Mercuri, P.S.; Perilli, M.; Galleni, M.; Frere, J.M.; Amicosante,G. Characterisation and sequence of the Chryseobacterium (flavobacterium) meningosepticum carbapenemase: a new molecular class B beta-lactamase showing a broad substrate profile (1998), Biochem. J., 332, 145-152.
[Crowder 1998] Crowder, M.W.; Walsh, T.R.; Banovic, L.; Pettit, M.; Spencer, J. Overexpression, purification, and characterization of the cloned metallo-beta-lactamase L1 from Stenotrophomonas maltophilia (1998), Antimicrob. Agents Chemother., 42, 921-926.
[Peduzzi 1997] Peduzzi, J.; Farzaneh, S.; Reynaud, A.; Barthelemy, M.; Labia, R. Characterization and amino acid sequence analysis of a new oxyimino cephalosporin-hydrolysing class A beta-lactamase from Serratia fonticolc CUV (1997), Biochim. Biophys. Acta, 1341, 58-70.
[Toney 1997] Toney, J.H.; Wu, J.K.; Overbye, K.M.; Thompson, C.M.; Pompliano, D.L. High-yield expression, purification, and characterization of active, soluble Bacteroides fragilis metallo-beta-lactamase, CcrA (1997), Protein Expr. Purif., 9, 355-362.
[Mariotte-Boyer 1996] Mariotte-Boyer, S.; Nicolas-Chanoine, M.H.; Labia, R. A kinetic study of NMC-A beta-lactamase, an Ambler class A carbapenemase also hydrolysing cephamycins (1996), FEMS Microbiol. Lett., 143, 29-33.
[Yang 1996] Yang, A.; Bush, K. Biochemical characterization of the carbapenem-hydrolyzing beta-lactamse AsbM1 from Aeromonas sobria AER 14M; a member of a novel subgroup of metallo-beta-lactamases (1996), FEMS Microbiol. Lett., 137, 193-200.
[Thornewell 1992] Thornewell, J.; Waley, G. Site-directed mutagenesis and substrate-induced inactivation of beta-lactamase I (1992), Biochem. J., 288, 1045-1051.
[Eliasson 1992] Eliasson, I.; Kamme, C.; Vang, M.; Waley, S.G. Characterization of cell-bound papain-soluble beta-lactamases in BRO-1 and BRO-2 producing strains of Moraxella (Branhamella) catarrhalis and Moraxella nonliquefaciens (1992), Eur. J. Clin. Microbiol. Infect. Dis., 11, 313-321.
[Zygmunt 1992] Zygmunt, D.J.; Stratton, C.W.; Kernodle, D.S. Characterization of four beta-lactamases produced by Straphylococcus aureus (1992), Antimicrob. Agents Chemother., 36, 440-445.
[Lim 2001] Lim, D.; Sanschagrin, F.; Passmore, L.; De Castro, L.; Levesque, R.C.; Strynadka, N.C. Insights into the molecular basis for the carbenicillinase activity of PSE-4 beta-lactamase from crystallographic and kinetic studies (2001), Biochemistry, 40, 395-402.
[Kumar 2004] Kumar, S.; Adediran, S.A.; Nukaga, M.; Pratt, R.F. Kinetics of turnover of cefotaxime by the Enterobacter cloacae P99 and GCl beta-lactamases: two free enzyme forms of the P99 beta-lactamase detected by a combination of pre- and post-steady state kinetics (2004), Biochemistry, 43, 2664-2672.
[Garrity 2004] Garrity, J.D.; Carenbauer, A.L.; Herron, L.R.; Crowder, M.W. Metal binding Asp-120 in metallo-beta-lactamase L1 from Stenotrophomonas maltophilia plays a crucial role in catalysis (2004), J. Biol. Chem., 279, 920-927.
[Lawung 2001] Lawung, R.; Prachayasittikul, V.; Bulow, L. Purification and characterization of a beta-lactamase from Haemophilus ducreyi in Escherichia coli (2001), Protein Expr. Purif., 23, 151-158.
[Beceiro 2004] Beceiro, A.; Dominguez, L.; Ribera, A.; Vila, J.; Molina, F.; Villanueva, R.; Eiros, J.M.; Bou, G. Molecular characterization of the gene encoding a new AmpC beta-lactamase in a clinical strain of acinetobacter genomic species 3 (2004), Antimicrob. Agents Chemother., 48, 1374-1378.
[Heritier 2004] Heritier, C.; Poirel, L.; Nordmann, P. Genetic and biochemical characterization of a chromosome-encoded carbapenem-hydrolyzing ambler class D beta-lactamase from Shewanella algae (2004), Antimicrob. Agents Chemother., 48, 1670-1675.
[Caporale 2004] Caporale, B.; Franceschini, N.; Perilli, M.; Segatore, B.; Rossolini, G.M.; Amicosante, G. Biochemical characterization of laboratory mutants of extended-spectrum beta-lactamase TEM-60 (2004), Antimicrob. Agents Chemother., 48, 3579-3582.
[Castanheira 2004] Castanheira, M.; Toleman, M.A.; Jones, R.N.; Schmidt, F.J.; Walsh, T.R. Molecular characterization of a beta-lactamase gene, blaGIM-1, encoding a new subclass of metallo-beta-lactamase (2004), Antimicrob. Agents Chemother., 48, 4654-4661.
[Docquier 2004] Docquier, J.D.; Lopizzo, T.; Liberatori, S.; Prenna, M.; Thaller, M.C.; Frere, J.M.; Rossolini, G.M. Biochemical characterization of the THIN-B metallo-beta-lactamase of Janthinobacterium lividum (2004), Antimicrob. Agents Chemother., 48, 4778-4783.
[Munday 2004] Munday, C.J.; Boyd, D.A.; Brenwald, N.; Miller, M.; Andrews, J.M.; Wise, R.; Mulvey, M.R.; Hawkey, P.M. Molecular and kinetic comparison of the novel extended-spectrum beta-lactamases CTX-M-25 and CTX-M-26 (2004), Antimicrob. Agents Chemother., 48, 4829-4834.
[Keith 2005] Keith, K.E.; Oyston, P.C.; Crossett, B.; Fairweather, N.F.; Titball, R.W.; Walsh, T.R.; Brown, K.A. Functional characterization of OXA-57, a class D beta-lactamase from Burkholderia pseudomallei (2005), Antimicrob. Agents Chemother., 49, 1639-1641.
[Lau 2005] Lau, S.K.; Ho, P.L.; Li, M.W.; Tsoi, H.W.; Yung, R.W.; Woo, P.C.; Yuen, K.Y. Cloning and characterization of a chromosomal class C beta-lactamase and its regulatory gene in Laribacter hongkongensis (2005), Antimicrob. Agents Chemother., 49, 1957-1964.
[Bauvois 2005] Bauvois, C.; Ibuka, A.S.; Celso, A.; Alba, J.; Ishii, Y.; Frere, J.M.; Galleni, M. Kinetic properties of four plasmid-mediated AmpC beta-lactamases (2005), Antimicrob. Agents Chemother., 49, 4240-4246.
[Gacar 2005] Gacar, G.G.; Midilli, K.; Kolayli, F.; Ergen, K.; Gundes, S.; Hosoglu, S.; Karadenizli, A.; Vahaboglu, H. Genetic and enzymatic properties of metallo-beta-lactamase VIM-5 from a clinical isolate of Enterobacter cloacae (2005), Antimicrob. Agents Chemother., 49, 4400-4403.
[Alba 2005] Alba, J.; Ishii, Y.; Thomson, K.; Moland, E.S.; Yamaguchi, K. Kinetics study of KPC-3, a plasmid-encoded class A carbapenem-hydrolyzing beta-lactamase (2005), Antimicrob. Agents Chemother., 49, 4760-4762.
[Voha 2006] Voha, C.; Docquier, J.D.; Rossolini, G.M.; Fosse, T. Genetic and biochemical characterization of FUS-1 (OXA-85), a narrow-spectrum class D beta-lactamase from Fusobacterium nucleatum subsp. polymorphum (2006), Antimicrob. Agents Chemother., 50, 2673-2679.
[Wang 2006] Wang, F.; Cassidy, C.; Sacchettini, J.C. Crystal structure and activity studies of the Mycobacterium tuberculosis beta-lactamase reveal its critical role in resistance to beta-lactam antibiotics (2006), Antimicrob. Agents Chemother., 50, 2762-2771.
[Power 2006] Power, P.; Galleni, M.; Ayala, J.A.; Gutkind, G. Biochemical and molecular characterization of three new variants of AmpC beta-lactamases from Morganella morganii (2006), Antimicrob. Agents Chemother., 50, 962-967.
[Brown 2005] Brown, S.; Young, H.K.; Amyes, S.G. Characterisation of OXA-51, a novel class D carbapenemase found in genetically unrelated clinical strains of Acinetobacter baumannii from Argentina (2005), Clin. Microbiol. Infect., 11, 15-23.
[Mammeri 2006] Mammeri, H.; Poirel, L.; Nazik, H.; Nordmann, P. Cloning and functional characterization of the ambler class C beta-lactamase of Yersinia ruckeri (2006), FEMS Microbiol. Lett., 257, 57-62.
[Poirel 2005b] Poirel, L.; Heritier, C.; Nordmann, P. Genetic and biochemical characterization of the chromosome-encoded class B beta-lactamases from Shewanella livingstonensis (SLB-1) and Shewanella frigidimarina (SFB-1) (2005), J. Antimicrob. Chemother., 55, 680-685.
[Yamaguchi 2005] Yamaguchi, Y.; Kuroki, T.; Yasuzawa, H.; Higashi, T.; Jin, W.; Kawanami, A.; Yamagata, Y.; Arakawa, Y.; Goto, M.; Kurosaki, H. Probing the role of Asp-120(81) of metallo-beta-lactamase (IMP-1) by site-directed mutagenesis, kinetic studies, and X-ray crystallography (2005), J. Biol. Chem., 280, 20824-20832.
[Docquier 2003] Docquier, J.D.; Riccio, M.L.; Mugnaioli, C.; Luzzaro, F.; Endimiani, A.; Toniolo, A.; Amicosante, G.; Rossolini, G.M. IMP-12, a new plasmid-encoded metallo-beta-lactamase from a Pseudomonas putida clinical isolate. (2003), Antimicrob. Agents Chemother., 47, 1522-1528.
[Horsfall 2007] Horsfall, L.E.; Garau, G.; Lienard, B.M.; Dideberg, O.; Schofield, C.J.; Frere, J.M.; Galleni, M. Competitive inhibitors of the CphA metallo-beta-lactamase from Aeromonas hydrophila (2007), Antimicrob. Agents Chemother., 51, 2136-2142.
[Fonseca 2007] Fonseca, F.; Sarmento, A.C.; Henriques, I.; Samyn, B.; van Beeumen, J.; Domingues,P.; Domingues, M.R.; Saavedra, M.J.; and Correia, A. Biochemical characterization of SFC-1, a class A carbapenem-hydrolyzing beta-lactamase (2007), Antimicrob. Agents Chemother., 51, 4512-4514.
[Hugonnet 2007] Hugonnet, J.E.; Blanchard, J.S. Irreversible inhibition of the Mycobacterium tuberculosis beta-lactamase by clavulanate (2007), Biochemistry, 46, 11998-12004.
[Kontou 2007] Kontou, M.; Pournaras, S.; Kristo, I.; Ikonomidis, A.; Maniatis, A.N.; Stathopoulos, C. Molecular cloning and biochemical characterization of VIM-12, a novel hybrid VIM-1/VIM-2 metallo-beta-lactamase from a Klebsiella pneumoniae clinical isolate, reveal atypical substrate specificity (2007), Biochemistry, 46, 13170-13178.
[Juan 2008] Juan, C.; Beceiro, A.; Gutiérrez, O.; Albertí, S.; Garau, M.; Pérez, J.L.; Bou, G.; Oliver, A. Characterization of the new metallo-beta-lactamase VIM-13 and its integron-borne gene from a Pseudomonas aeruginosa clinical isolate in Spain (2008), Antimicrob. Agents Chemother., 52, 3589-3596.
[Koh 2008] Koh, T.H.; Yamaguchi, K.; Ishii, Y. Characterisation of the metallo-beta-lactamase VIM-6 and its genetic support (2008), Int. J. Antimicrob. Agents, 32, 446-449.
[Mendonca 2008] Mendonca, N.; Manageiro, V.; Bonnet, R.; Canica, M. Biochemical characterization of SHV-55, an extended-spectrum class a beta -lactamase from Klebsiella pneumoniae (2008), Antimicrob. Agents Chemother., 52, 1897-1898.
[Samuelsen 2008b] Samuelsen, O.; Castanheira, M.; Walsh, T.R.; Spencer, J. Kinetic characterization of VIM-7, a divergent member of the VIM metallo-beta -lactamase family (2008), Antimicrob. Agents Chemother., 52, 2905-2908.
[Sekiguchi 2008] Sekiguchi, J.; Morita, K.; Kitao, T.; Watanabe, N.; Okazaki, M.; Miyoshi-Akiyama, T.; Kanamori, M.; Kirikae, T. KHM-1, a novel plasmid-mediated metallo-beta -lactamase from a Citrobacter freundii clinical isolate (2008), Antimicrob. Agents Chemother., 52, 4194-4197.
[Perilli 2008] Perilli, M.; Celenza, G.; De Santis, F.; Pellegrini, C.; Forcella, C.; Rossolini, G.M.; Stefani, S.; Amicosante, G. E240V substitution increases catalytic efficiency toward ceftazidime in a new natural TEM-type extended-spectrum beta -lactamase, TEM-149, from Enterobacter aerogenes and Serratia marcescens clinical isolates (2008), Antimicrob. Agents Chemother., 52, 915-919.
[Poirel 2009] Poirel, L.; Rodriguez-Martinez, J.; Plesiat, P.; Nordmann, P. Naturally occurring class A beta -lactamases from the Burkholderia cepacia complex (2009), Antimicrob. Agents Chemother., 53, 876-882.
[Leonard 2008] Leonard, D.A.; Hujer, A.M.; Smith, B.A.; Schneider, K.D.; Bethel, C.R.; Hujer, K.M.; Bonomo, R.A. The role of OXA-1 beta -lactamase Asp66 in the stabilization of the active-site carbamate group and in substrate turnover (2008), Biochem. J., 410, 455-462.
[Bebrone 2008] Bebrone, C.; Anne, C.; Kerff, F.; Garau, G.; De Vriendt, K.; Lantin, R.; Devreese, B.; Van Beeumen, J.; Dideberg, O.; Frere, J.; Galleni, M. Mutational analysis of the zinc- and substrate-binding sites in the CphA metallo-beta -lactamase from Aeromonas hydrophila (2008), Biochem. J., 414, 151-159.
[Hu 2009a] Hu, Z.; Spadafora, L.J.; Hajdin, C.E.; Bennett, B.; Crowder, M.W. Structure and mechanism of copper- and nickel-substituted analogues of metallo-beta -lactamase L1 (2009), Biochemistry, 48, 2981-2989.
[Perumal 2008] Perumal, S.K.; Adediran, S.A.; Pratt, R.F. beta -Ketophosphonates as beta -lactamase inhibitors: Intramolecular cooperativity between the hydrophobic subsites of a class D beta -lactamase (2008), Bioorg. Med. Chem., 16, 6987-6994.
[Wang 2008] Wang, Q.; Cheng, J.; Chen, Y.; Ye, Y.; Li, J.; Zhang, X. Characterization of a novel AmpC-type plasmid-mediated beta -lactamase from an Escherichia coli strain isolated in China (2008), Curr. Microbiol., 57, 558-563.
[Chen 2009] Chen, Y.; Cheng, J.; Wang, Q.; Ye, Y.; Li, J.; Zhang, X. ACT-3, a novel plasmid-encoded class C beta -lactamase in a Klebsiella pneumoniae isolate from China (2009), Int. J. Antimicrob. Agents, 33, 95-96.
[Hu 2008c] Hu, Z.; Periyannan, G.; Bennett, B.; Crowder, M.W. Role of the Zn1 and Zn2 sites in Metallo-beta -lactamase L1 (2008), J. Am. Chem. Soc., 130, 14207-14216.
[Drawz 2010] Drawz, S.M.; Bethel, C.R.; Doppalapudi, V.R.; Sheri, A.; Pagadala, S.R.; Hujer, A.M.; Skalweit, M.J.; Anderson, V.E.; Chen, S.G.; Buynak, J.D.; Bonomo, R.A. Penicillin sulfone inhibitors of class D beta-lactamases (2010), Antimicrob. Agents Chemother., 54, 1414-1424.
[De Luca 2010] De Luca, F.; Giraud-Morin, C.; Rossolini, G.M.; Docquier, J.D.; Fosse, T. Genetic and biochemical characterization of TRU-1, the endogenous class C beta-lactamase from Aeromonas enteropelogenes (2010), Antimicrob. Agents Chemother., 54, 1547-1554.
[Doublet 2010] Doublet, B.; Robin, F.; Casin, I.; Fabre, L.; Le Fleche, A.; Bonnet, R.; Weill, F.X. Molecular and biochemical characterization of the natural chromosome-encoded class A beta-lactamase from Pseudomonas luteola (2010), Antimicrob. Agents Chemother., 54, 45-51.
[Baurin 2009] Baurin, S.; Vercheval, L.; Bouillenne, F.; Falzone, C.; Brans, A.; Jacquamet, L.; Ferrer, J.L.; Sauvage, E.; Dehareng, D.; Frere, J.M.; Charlier, P.; Galleni, M.; Kerff, F. Critical role of tryptophan 154 for the activity and stability of class D beta-lactamases (2009), Biochemistry, 48, 11252-11263.
[Drawz 2009] Drawz, S.M.; Bethel, C.R.; Hujer, K.M.; Hurless, K.N.; Distler, A.M.; Caselli, E.; Prati, F.; Bonomo, R.A. The role of a second-shell residue in modifying substrate and inhibitor interactions in the SHV beta-lactamase: a study of ambler position Asn276 (2009), Biochemistry, 48, 4557-4566.
[Ganta 2009] Ganta, S.R.; Perumal, S.; Pagadala, S.R.; Samuelsen, O.; Spencer, J.; Pratt, R.F.; Buynak, J.D. Approaches to the simultaneous inactivation of metallo- and serine-beta-lactamases (2009), Bioorg. Med. Chem. Lett., 19, 1618-1622.
[Docquier 2009] Docquier, J.D.; Calderone, V.; De Luca, F.; Benvenuti, M.; Giuliani, F.; Bellucci, L.; Tafi, A.; Nordmann, P.; Botta, M.; Rossolini, G.M.; Mangani, S. Crystal structure of the OXA-48 beta-lactamase reveals mechanistic diversity among class D carbapenemases (2009), Chem. Biol., 16, 540-547.
[Brown 2009] Brown, N.G.; Shanker, S.; Prasad, B.V.; Palzkill, T. Structural and biochemical evidence that a TEM-1 beta-lactamase N170G active site mutant acts via substrate-assisted catalysis (2009), J. Biol. Chem., 284, 33703-33712.
[De Wals 2009] De Wals, P.Y.; Doucet, N.; Pelletier, J.N. High tolerance to simultaneous active-site mutations in TEM-1 beta-lactamase: Distinct mutational paths provide more generalized beta-lactam recognition (2009), Protein Sci., 18, 147-160.
[Lassaux 2011] Lassaux, P.; Traore, D.A.; Loisel, E.; Favier, A.; Docquier, J.D.; Sohier, J.S.; Laurent, C.; Bebrone, C.; Frere, J.M.; Ferrer, J.L.; Galleni, M. Biochemical and structural characterization of the subclass B1 metallo-beta-lactamase VIM-4 (2011), Antimicrob. Agents Chemother., 55, 1248-1255.
[Borgianni 2011] Borgianni, L.; Prandi, S.; Salden, L.; Santella, G.; Hanson, N.D.; Rossolini, G.M.; Docquier, J.D. Genetic context and biochemical characterization of the IMP-18 metallo-beta-lactamase identified in a Pseudomonas aeruginosa isolate from the United States (2011), Antimicrob. Agents Chemother., 55, 140-145.
[Fonseca 2011] Fonseca, F.; Arthur, C.J.; Bromley, E.H.; Samyn, B.; Moerman, P.; Saavedra, M.J.; Correia, A.; Spencer, J. Biochemical characterization of Sfh-I, a subclass B2 metallo-beta-lactamase from Serratia fonticola UTAD54 (2011), Antimicrob. Agents Chemother., 55, 5392-5395.
[Lee 2011] Lee, K.; Yum, J.H.; Yong, D.; Jeong, S.H.; Rossolini, G.M.; Docquier, J.D.; Chong, Y. Biochemical characterization of the TEM-107 extended-spectrum beta-lactamase in a Klebsiella pneumoniae isolate from South Korea (2011), Antimicrob. Agents Chemother., 55, 5930-5932.
[El Salabi 2012] El Salabi, A.; Borra, P.S.; Toleman, M.A.; Samuelsen, O.; Walsh, T.R. Genetic and biochemical characterization of a novel metallo-beta-lactamase, TMB-1, from an Achromobacter xylosoxidans strain isolated in Tripoli, Libya (2012), Antimicrob. Agents Chemother., 56, 2241-2245.
[Pelto 2010] Pelto, R.B.; Pratt, R.F. Serendipitous discovery of alpha-hydroxyalkyl esters as beta-lactamase substrates (2010), Biochemistry, 49, 10496-10506.
[Adediran 2010] Adediran, S.; Cabaret, D.; Lohier, J.; Wakselman, M.; Pratt, R. Substituted aryl malonamates as new serine beta-lactamase substrates: structure-activity studies (2010), Bioorg. Med. Chem., 18, 282-291.
[Wong 2011] Wong, W.T.; Chan, K.C.; So, P.K.; Yap, H.K.; Chung, W.H.; Leung, Y.C.; Wong, K.Y.; Zhao, Y. Increased structural flexibility at the active site of a fluorophore-conjugated beta-lactamase distinctively impacts its binding toward diverse cephalosporin antibiotics (2011), J. Biol. Chem., 286, 31771-31780.
[Mathieu 2010] Mathieu, V.; Fastrez, J.; Soumillion, P. Engineering allosteric regulation into the hinge region of a circularly permuted TEM-1 beta-lactamase (2010), Protein Eng. Des. Sel., 23, 699-709.
[Borgianni 2015] Borgianni, L.; De Luca, F.; Thaller, M.C.; Chong, Y.; Rossolini, G.M.; Docquier, J.D. Biochemical characterization of the POM-1 metallo-beta-lactamase from Pseudomonas otitidis (2015), Antimicrob. Agents Chemother., 59, 1755-1758.
[Makena 2015] Makena, A.; Brem, J.; Pfeffer, I.; Geffen, R.E.; Wilkins, S.E.; Tarhonskaya, H.; Flashman, E.; Phee, L.M.; Wareham, D.W.; Schofield, C.J. Biochemical characterization of New Delhi metallo-beta-lactamase variants reveals differences in protein stability (2015), J. Antimicrob. Chemother., 70, 463-469.
[Kristiansen 2015] Kristiansen, A.; Grgic, M.; Altermark, B.; Leiros, I. Properties and distribution of a metallo-beta-lactamase (ALI-1) from the fish pathogen Aliivibrio salmonicida LFI1238 (2015), J. Antimicrob. Chemother., 70, 766-772.
[Kumar 2018] Kumar, G.; Biswal, S.; Nathan, S.; Ghosh, A.S. Glutamate residues at positions 162 and 164 influence the beta-lactamase activity of SHV-14 obtained from Klebsiella pneumoniae (2018), FEMS Microbiol. Lett., 365, fnx259 .